4-(4-(bis(4-fluorophenyl)methyl)piperazin-1-ylbut-2-enyloxy)acetic acid
Canis lupus familiaris, Comparative Toxicogenomics Database, MeSH C528564

Interactions in context:
- 4-(4-(bis(4-fluorophenyl)methyl)piperazin-1-ylbut-2-enyloxy)acetic acid binds to and results in decreased activity of HRH1 protein (PMID 18298128)
